EC 1.1.5.11: 1-butanol dehydrogenase (quinone) (BRENDA)
Synonyms: 1-butanol dehydrogenase, AdhA, BDH, BOH, MEDH-PD Cyt c551i, NAD+-independent 1-butanol dehydrogenase, PQQ-ADH
MetaCyc pathways: butane degradation

Toyama, H.; Mathews, F.S.; Adachi, O.; Matsushita, K. Quinohemoprotein alcohol dehydrogenases: structure, function, and physiology (2004), Arch. Biochem. Biophys., 428, 10-21.
Organisms: 
Names used: 1-butanol dehydrogenase []

Vangnai, A.S.; Arp, D.J.; Sayavedra-Soto, L.A. Two distinct alcohol dehydrogenases participate in butane metabolism by Pseudomonas butanovora (2002), J. Bacteriol., 184, 1916-1924.
Organisms: Thauera butanivorans, Thauera butanivorans ATCC 43655
Substrates and products: 1-octanol + a quinone -> octanal + a quinol (22% activity compared to butan-2-ol) [Thauera butanivorans, Thauera butanivorans ATCC 43655]; 1-pentanol + a quinone -> pentanal + a quinol (34% activity compared to butan-2-ol) [Thauera butanivorans, Thauera butanivorans ATCC 43655]; 1-propanol + a quinone -> propanal + a quinol (22% activity compared to butan-2-ol) [Thauera butanivorans, Thauera butanivorans ATCC 43655]; butan-1-ol + a quinone -> butanal + a quinol (87% activity compared to butan-2-ol) [Thauera butanivorans, Thauera butanivorans ATCC 43655]; butan-2-ol + a quinone -> 2-butanone + a quinol (100% activity) [Thauera butanivorans, Thauera butanivorans ATCC 43655]; butyraldehyde + a quinol -> ? (25% activity compared to butan-2-ol) [Thauera butanivorans]; ethanol + a quinone -> acetaldehyde + a quinol (0.7% activity compared to butan-2-ol) [Thauera butanivorans]; methanol + a quinone -> formaldehyde + a quinol (0.7% activity compared to butan-2-ol) [Thauera butanivorans]; octan-2-ol + a quinone -> 2-octanone + a quinol (15% activity compared to butan-2-ol) [Thauera butanivorans]; pentan-2-ol + a quinone -> 2-pentanone + a quinol (61% activity compared to butan-2-ol) [Thauera butanivorans]; propan-2-ol + a quinone -> acetone + a quinol (0.7% activity compared to butan-2-ol) [Thauera butanivorans]; propionaldehyde + a quinol -> ? (33% activity compared to butan-2-ol) [Thauera butanivorans]
Cofactors: NAD+-independent [Thauera butanivorans]; pyrroloquinoline quinone [Thauera butanivorans]
Function: malfunction (insertional disruption of the enzyme gene adversely, but does not eliminate, butane utilization) [Thauera butanivorans]
Expression: up-regulated (the enzyme's mRNAs is induced when the cell's 1-butanol oxidation activity is induced) [Thauera butanivorans]
Localisation: periplasm [Thauera butanivorans]
Subunits: x * 67553, calculated from amino acid sequence [Thauera butanivorans]
Molecular weight: 67553 Da [Thauera butanivorans]
pI: 6.2 (calculated from amino acid sequence) [Thauera butanivorans]
Names used: 1-butanol dehydrogenase [Thauera butanivorans]; BDH []; BOH [Thauera butanivorans]

Xia, Z.X.; Dai, W.W.; He, Y.N.; White, S.A.; Mathews, F.S.; Davidson, V.L. X-ray structure of methanol dehydrogenase from Paracoccus denitrificans and molecular modeling of its interactions with cytochrome c-551i (2003), J. Biol. Inorg. Chem., 8, 843-854.
Organisms: 
Names used: MEDH-PD Cyt c551i []

Treek, J.; Matsushita, K. A unique enzyme of acetic acid bacteria, PQQ-dependent alcohol dehydrogenase, is also present in Frateuria aurantia (2013), Appl. Microbiol. Biotechnol., 97, 7369-7376.
Organisms: Frateuria aurantia, Frateuria aurantia LMG 1558T
Protein: adhA (S6D3Q2) [Frateuria aurantia, Frateuria aurantia LMG 1558T]
Cofactors: heme c [Frateuria aurantia]; pyrroloquinoline quinone [Frateuria aurantia]
Inhibitors (-): acetic acid (about 20% residual activity at 8% (v/v) acetic acid) [Frateuria aurantia]
Localisation: membrane [Frateuria aurantia]
pH optimum: 5 [Frateuria aurantia]
Temperature optimum: 20 °C [Frateuria aurantia]
Temperature range: 10-40 °C (more than 60% activity between 10 and 40°C, no activity at 50°C) [Frateuria aurantia]
Purification: DEAE Toyopearl column chromatography, CM Toyopearl column chromatography, and hydroxyapatite column chromatography [Frateuria aurantia]
Names used: 1-butanol dehydrogenase [Frateuria aurantia]; AdhA [Frateuria aurantia]; PQQ-ADH [Frateuria aurantia]

Vangnai, A.; Sayavedra-Soto, L.; Arp, D. Roles for the two 1-butanol dehydrogenases of Pseudomonas butanovora in butane and 1-butanol metabolism (2002), J. Bacteriol., 184, 4343-4350.
Organisms: Thauera butanivorans, Thauera butanivorans ATCC 43655
Natural substrates and products: butan-1-ol + a quinone -> butanal + a quinol [Thauera butanivorans, Thauera butanivorans ATCC 43655]
Substrates and products: 2-butanol + a quinone -> 2-butanone + a quinol [Thauera butanivorans, Thauera butanivorans ATCC 43655]; butyraldehyde + a quinol -> 1-butanol + a quinone [Thauera butanivorans, Thauera butanivorans ATCC 43655]
Cofactors: pyrroloquinoline quinone [Thauera butanivorans]
Inhibitors (-): antimycin A (3% inhibition at 1 mM) [Thauera butanivorans]; not inhibited by cyanide (1 mM) [Thauera butanivorans]; Salicylhydroxamic acid (5% inhibition at 3 mM) [Thauera butanivorans]
KM: 0.0017 mM for butan-1-ol (at pH 7.0 and 30°C) [Thauera butanivorans]; 0.369 mM for Butyraldehyde (at pH 7.0 and 30°C) [Thauera butanivorans]; 0.662 mM for 2-butanol (at pH 7.0 and 30°C) [Thauera butanivorans]
Localisation: periplasm [Thauera butanivorans]
Purification: Q-Sepharose column chromatography and Superose 6 gel filtration [Thauera butanivorans]
Names used: 1-butanol dehydrogenase [Thauera butanivorans]; BOH [Thauera butanivorans]